Pathway figure: Role of the proteins and mediators involved in iron homeostasis and impact of hereditary hemochromatosis protein mutations in chronic kidney disease
Paper: Hepcidin and HFE protein: Iron metabolism as a target for the anemia of chronic kidney disease. Elena Canavesi, et al. World J Nephrol. 2012 Dec 6;1(6):166-176. PMC3782218, F1
Text mining of the figure suggests these Homo sapiens genes: HFE, BMP6, TFR2, HJV, STAT3, EPO, IL6R, HAMP

Caption: Role of the proteins and mediators involved in iron homeostasis and impact of hereditary hemochromatosis protein mutations in chronic kidney disease. A: Hereditary hemochromatosis protein (HFE) wild-type, healthy controls; B: HFE wild-type, end-stage renal disease (ESRD); C: HFE mutated, ESRD. Bone morphogenetic protein 6 (BMP-6) binds to the co-receptor membrane hemojuvelin (m-HJV) and to the bone morphogenetic protein receptor (BMP-R) on the membrane of hepatocytes. This initiates phosphorylation of small mother against decapentaplegic (SMAD) proteins and the assembly of heteromeric complexes. After nuclear translocation, the heteromeric SMAD complexes stimulate transcription of the HAMP gene for hepcidin. Another pathway responsible for hepcidin expression involves interleukine (IL)-6/gp130 signaling via signal transducer and activator of transcription 3 (STAT3) nuclear translocation. Negative regulation of the BMP-HJV-hepcidin pathway is achieved through the proteolytic processing of membrane-HJV by matriptase-2 (TMPRSS6). Additional negative regulation of hepcidin transcription is provided by soluble-HJV, which acts as an antagonist of the BMP pathway by competing with m-HJV for BMP-6 binding. The hepcidin regulatory signaling pathway is also regulated by HFE, which interacts either with transferrin receptor 1 (TFR1) or transferrin receptor 1 (TFR2) according to serum transferrin saturation: in the presence of a high transferrin saturation HFE dissociates from TFR1 and binds TFR2 forming an iron sensing complex influencing hepcidin expression via SMAD/ERK signaling. Hepcidin secreted by the liver binds to the extracellular region of ferroportin 1 (Fp-1) on the basolateral membrane of duodenal enterocytes causing Fp-1 internalization, ubiquitination and degradation and consequently impaired intestinal iron absorption. EPO: Erythropoietin; Epo-R: Erythropoietin receptor; s-HJV: Serum hemojuvelin; TSAT: Transferrin saturation.
